# S-adenosyl-L-methionine:3-hydroxyanthranilate 4-C-methyltransferase
KEGG reaction R02667

Equation
S-Adenosyl-L-methionine + 3-Hydroxyanthranilate <=> S-Adenosyl-L-homocysteine + 3-Hydroxy-4-methylanthranilate

Compounds
* S-Adenosyl-L-methionine (C00019, C15H22N6O5S)
* S-Adenosyl-L-homocysteine (C00021, C14H20N6O5S)
* 3-Hydroxyanthranilate (C00632, C7H7NO3)
* 3-Hydroxy-4-methylanthranilate (C03986, C8H9NO3)

Substrate-product pairs
* S-Adenosyl-L-methionine / S-Adenosyl-L-homocysteine (RC00003)
* 3-Hydroxyanthranilate / 3-Hydroxy-4-methylanthranilate (RC00332)

Enzymes
* 3-hydroxyanthranilate 4-C-methyltransferase (EC 2.1.1.97)

Cross-references
* RHEA: 17836
